Tryptamines
Simiiformes sp., Comparative Toxicogenomics Database, MeSH D014363

Effects on cell and tissue processes:
- Tryptamines analog results in increased vasoconstriction, in Veins (PMID 3656788)
